# PTPRS
Organism: Homo sapiens
Protein name: Receptor-type tyrosine-protein phosphatase S

Receptors in cell-cell communication lists:
- NTRK3 (NT-3 growth factor receptor): listed by CellChatDB v2, CellPhoneDB v5, Cellinker (via LIANA), ConnectomeDB2025; PTPR signalling; secreted signaling; receptor-receptor; inferred from the human pair; PMID 21262467, 25385546
- LRRC4B (Leucine-rich repeat-containing protein 4B): listed by Cellinker (via LIANA), ConnectomeDB2025; most lists have ligand and receptor the other way round; inferred from the human pair; PMID 20139422, 23345436
- SLITRK2 (SLIT and NTRK-like protein 2): listed by Cellinker (via LIANA), ConnectomeDB2025; most lists have ligand and receptor the other way round; PMID 23345436
- SLITRK3 (SLIT and NTRK-like protein 3): listed by Cellinker (via LIANA), ConnectomeDB2025; most lists have ligand and receptor the other way round; inferred from the human pair; PMID 23345436
- IL1RAP (Interleukin-1 receptor accessory protein): listed by Cellinker (via LIANA)
- IL1RAPL1 (Interleukin-1 receptor accessory protein-like 1): listed by Cellinker (via LIANA)
- IL1RAPL2 (X-linked interleukin-1 receptor accessory protein-like 2): listed by Cellinker (via LIANA)
- LRFN1 (Leucine-rich repeat and fibronectin type III domain-containing protein 1): listed by Cellinker (via LIANA)
- LRFN4 (Leucine-rich repeat and fibronectin type-III domain-containing protein 4): listed by Cellinker (via LIANA); most lists have ligand and receptor the other way round
- LRFN5 (Leucine-rich repeat and fibronectin type-III domain-containing protein 5): listed by Cellinker (via LIANA); most lists have ligand and receptor the other way round
- LRRTM4 (Leucine-rich repeat transmembrane neuronal protein 4): listed by CellChatDB v2; PTPR signalling; cell-cell contact; PMID 31995730
- SLITRK1 (SLIT and NTRK-like protein 1): listed by ConnectomeDB2025; most lists have ligand and receptor the other way round; PMID 23345436
- SLITRK4 (SLIT and NTRK-like protein 4): listed by Cellinker (via LIANA); most lists have ligand and receptor the other way round
- SLITRK6 (SLIT and NTRK-like protein 6): listed by Cellinker (via LIANA); most lists have ligand and receptor the other way round